Pathway figure: Recognition of poorly immunogenic tumor via endogenous and exogenous pathways
Paper: Adoptive immunotherapy of cancer using CD4+ T cells. Pawel Muranski, et al. Curr Opin Immunol. ;21(2):200-208. PMC2715842, F1

Caption: Recognition of poorly immunogenic tumor via endogenous and exogenous pathways. Relying on presentation of antigens by a genetically unstable tumor can result in unreliable and suboptimal responses. Defects in the antigen processing via the endogenous pathway, including β2-microglobulin, TAP1, and TAP2 deficiencies and loss of MHC chains can affect a tumor cell’s ability to process and present MHC class I-restricted antigens. These defects can render CD8+ cytotoxic cells unable to eliminate tumors cells, leading to preferential survival of escape variants. Direct recognition of tumors via MHC class II is equally dependant on the unstable autophagy and antigen processing by cancer cells. Normal professional antigen presenting cells (APCs) infiltrating the tumor or present in the draining lymph nodes are less subject to derangements of their antigen processing and presenting machinery. APC continually monitor the environment, take up tumor-derived material and efficiently present it to CD4+ T cells even if the tumor cells lost the endogenous ability to process antigens.
